Target: FHAD1
Organism: Homo sapiens
Identifier: B1AJZ9
Protein name: Forkhead-associated domain-containing protein 1

Regulation collected from pathway and interaction resources:
- AR (Androgen receptor) regulates transcription of FHAD1 [HTRIdb; PMID 20610535]
- CTCF (Transcriptional repressor CTCF) regulates transcription of FHAD1 [PAZAR, ReMap, DoRothEA confidence B; PMID 21795385]
- FOXP3 (Forkhead box protein P3) regulates transcription of FHAD1 [HTRIdb; PMID 20554955]
- MITF (Microphthalmia-associated transcription factor) regulates transcription of FHAD1 [PAZAR, ReMap, DoRothEA confidence B; PMID 21258399]
- SMARCA4 (SWI/SNF-related matrix-associated actin-dependent regulator of chromatin subfamily A member 4) regulates transcription of FHAD1 [PAZAR; PMID 19505939]